Ortholog: KAT8 regulatory NSL complex subunit 2
KEGG ortholog K18401
Symbol: KANSL2

Genes in model organisms:
- Homo sapiens (human): KANSL2
- Mus musculus (house mouse): Kansl2
- Drosophila melanogaster (fruit fly): dgt1
- Rattus norvegicus (rat): Kansl2
